Nitrosourea Compounds
Mus musculus, Comparative Toxicogenomics Database, MeSH D009607

Nitrosourea Compounds results in decreased activity of protein:
- Gsr (PMID 3759562)
